OSBPL1A (Homo sapiens): relations recorded in Comparative Toxicogenomics Database
Pathway Commons computed the links between genes from records about chemicals. Many just mean that two genes share a chemical or a treatment in the cited papers.

OSBPL1A is affected by 2,2',4,4'-Tetrabromodiphenyl ether [PMID 31675489]; 2,3,7,8-tetrachlorodibenzodioxine [PMID 20106945, 22574217, 32109520, 34747641]; 2,4,6-tribromophenol [PMID 31675489]; 2,4-dibromophenyl 2,4,6-tribromophenyl ether [PMID 31675489]; 2-methylcholine [PMID 21179406]; 3,3',5,5'-tetrabromobisphenol A [PMID 31675489]; Aflatoxin B2 alpha [PMID 30157460]; CGP 52608 [PMID 28238834]; FR900359 [PMID 37730182]; Lactic Acid [PMID 30851411]; N(alpha)-methyl-L-tryptophan [PMID 31054353]; Selenium [PMID 19244175]; Vitamin E [PMID 19244175]; Zinc deficiency [PMID 18593933]; all-trans-retinoic acid [PMID 33167477]; aristolochic acid A [PMID 33212167]; benzo[a]pyrene [PMID 30157460]; benzo[a]pyrene diol epoxide I [PMID 20018196]; benzo[e]pyrene [PMID 30157460]; bisphenol A [PMID 29275510, 31601247, 31675489]; calcitriol [PMID 21592394]; cisplatin [PMID 27392435]; cocaine [PMID 15009677]; cyclosporin A [PMID 19770486, 20106945]; decabromodiphenyl ether [PMID 31675489].
OSBPL1A is affected by doxorubicin [PMID 29803840]; fulvestrant [PMID 31601247]; lead(0) [PMID 28903495]; methapyrilene [PMID 30157460]; nickel atom [PMID 25583101]; temozolomide [PMID 31758290]; tert-butyl hydroperoxide [PMID 15336504]; testosterone [PMID 21592394]; urethane [PMID 28818685]; valproic acid [PMID 23179753, 24935251, 25979313].
OSBPL1A is in a complex with RORA.